Organisms with evidence: Eubacterium limosum
Source: MetaCyc
The source copy stores no step order; order and directions below are inferred from shared metabolites.

Steps:
1. a [methyl-Co(III) quaternary-amine-specific corrinoid protein] + a tetrahydrofolate => a 5-methyltetrahydrofolate + a [Co(I) quaternary-amine-specific corrinoid protein] + H+ (EC 2.1.1.ic)
   enzyme: [methyl-Co(III) proline betaine-specific corrinoid protein]:tetrahydrofolate methyltransferase [Eubacterium limosum], encoded by mtqA
   follows step 2
2. L-carnitine + a [Co(I) quaternary-amine-specific corrinoid protein] + H+ => L-norcarnitine + a [methyl-Co(III) quaternary-amine-specific corrinoid protein] (EC 2.1.1.383)
   enzyme: L-carnitine-corrinoid protein Co-methyltransferase, gene not recorded

Genes (1): mtqA

The pathway described above is: L-carnitine degradation IV

Identifier: PWY-8307
Synonyms: L-carnitine demethylation
Pathway class: L-Carnitine Degradation
Expected taxonomic range: Bacteria
